thiacloprid
Mus musculus, Comparative Toxicogenomics Database, MeSH C417209

Thiacloprid results in decreased expression of mRNA:
- Atg5, Crem, Cyp11a1, Ddx4, Mki67, Star, Sycp3 (PMID 37468076)

Thiacloprid results in decreased expression of protein:
- Atg5, Crem, Ddx4, Mki67, Sycp3 (PMID 37468076)

Interactions in context:
- [Dietary Fats co-treated with 2-chloro-N-(4-chlorobiphenyl-2-yl)nicotinamide co-treated with Captan co-treated with Chlorpyrifos co-treated with thiacloprid co-treated with Thiophanate co-treated with Ziram] results in increased expression of ABCC2 mRNA (PMID 32745781)
- [Dietary Fats co-treated with 2-chloro-N-(4-chlorobiphenyl-2-yl)nicotinamide co-treated with Captan co-treated with Chlorpyrifos co-treated with thiacloprid co-treated with Thiophanate co-treated with Ziram] results in increased expression of ABCC3 mRNA (PMID 32745781)
- [Ziram co-treated with Thiophanate co-treated with Captan co-treated with Chlorpyrifos co-treated with 2-chloro-N-(4-chlorobiphenyl-2-yl)nicotinamide co-treated with thiacloprid] results in increased expression of ACOX1 mRNA (PMID 32736067)
- [Ziram co-treated with Thiophanate co-treated with Captan co-treated with Chlorpyrifos co-treated with 2-chloro-N-(4-chlorobiphenyl-2-yl)nicotinamide co-treated with thiacloprid] results in increased expression of CD36 mRNA (PMID 32736067)
- [Ziram co-treated with Thiophanate co-treated with Captan co-treated with Chlorpyrifos co-treated with 2-chloro-N-(4-chlorobiphenyl-2-yl)nicotinamide co-treated with thiacloprid] results in increased expression of CPT1A mRNA (PMID 32736067)
- [Dietary Fats co-treated with 2-chloro-N-(4-chlorobiphenyl-2-yl)nicotinamide co-treated with Captan co-treated with Chlorpyrifos co-treated with thiacloprid co-treated with Thiophanate co-treated with Ziram] results in increased expression of CYP2B10 mRNA (PMID 32745781)
- [Ziram co-treated with Thiophanate co-treated with Captan co-treated with Chlorpyrifos co-treated with 2-chloro-N-(4-chlorobiphenyl-2-yl)nicotinamide co-treated with thiacloprid] results in increased expression of CYP2B10 mRNA (PMID 32736067)
- [Dietary Fats co-treated with 2-chloro-N-(4-chlorobiphenyl-2-yl)nicotinamide co-treated with Captan co-treated with Chlorpyrifos co-treated with thiacloprid co-treated with Thiophanate co-treated with Ziram] results in increased expression of CYP2B9 mRNA (PMID 32745781)
- [Dietary Fats co-treated with 2-chloro-N-(4-chlorobiphenyl-2-yl)nicotinamide co-treated with Captan co-treated with Chlorpyrifos co-treated with thiacloprid co-treated with Thiophanate co-treated with Ziram] results in increased expression of CYP2C29 mRNA (PMID 32745781)
- [Ziram co-treated with Thiophanate co-treated with Captan co-treated with Chlorpyrifos co-treated with 2-chloro-N-(4-chlorobiphenyl-2-yl)nicotinamide co-treated with thiacloprid] results in increased expression of CYP2C55 mRNA (PMID 32736067)
- [Ziram co-treated with Thiophanate co-treated with Captan co-treated with Chlorpyrifos co-treated with 2-chloro-N-(4-chlorobiphenyl-2-yl)nicotinamide co-treated with thiacloprid] results in increased expression of CYP3A11 mRNA (PMID 32736067)
- [Ziram co-treated with Thiophanate co-treated with Captan co-treated with Chlorpyrifos co-treated with 2-chloro-N-(4-chlorobiphenyl-2-yl)nicotinamide co-treated with thiacloprid] results in increased expression of CYP4A10 mRNA (PMID 32736067)
- [Dietary Fats co-treated with 2-chloro-N-(4-chlorobiphenyl-2-yl)nicotinamide co-treated with Captan co-treated with Chlorpyrifos co-treated with thiacloprid co-treated with Thiophanate co-treated with Ziram] results in increased expression of CYP4A14 mRNA (PMID 32745781)
- [Ziram co-treated with Thiophanate co-treated with Captan co-treated with Chlorpyrifos co-treated with 2-chloro-N-(4-chlorobiphenyl-2-yl)nicotinamide co-treated with thiacloprid] results in increased expression of CYP4A14 mRNA (PMID 32736067)
- [Dietary Fats co-treated with 2-chloro-N-(4-chlorobiphenyl-2-yl)nicotinamide co-treated with Captan co-treated with Chlorpyrifos co-treated with thiacloprid co-treated with Thiophanate co-treated with Ziram] results in increased expression of DIO1 mRNA (PMID 32745781)
- [Ziram co-treated with Thiophanate co-treated with Captan co-treated with Chlorpyrifos co-treated with 2-chloro-N-(4-chlorobiphenyl-2-yl)nicotinamide co-treated with thiacloprid] results in increased expression of ECI1 mRNA (PMID 32736067)
- [Ziram co-treated with Thiophanate co-treated with Captan co-treated with Chlorpyrifos co-treated with 2-chloro-N-(4-chlorobiphenyl-2-yl)nicotinamide co-treated with thiacloprid] results in increased expression of GFAP protein (PMID 32736067)
- [Dietary Fats co-treated with 2-chloro-N-(4-chlorobiphenyl-2-yl)nicotinamide co-treated with Captan co-treated with Chlorpyrifos co-treated with thiacloprid co-treated with Thiophanate co-treated with Ziram] results in increased expression of HMGCS2 mRNA (PMID 32745781)
- [Dietary Fats co-treated with 2-chloro-N-(4-chlorobiphenyl-2-yl)nicotinamide co-treated with Captan co-treated with Chlorpyrifos co-treated with thiacloprid co-treated with Thiophanate co-treated with Ziram] results in increased expression of INS1 protein (PMID 32745781)
- NR1I3 protein affects the susceptibility to [2-chloro-N-(4-chlorobiphenyl-2-yl)nicotinamide co-treated with Captan co-treated with Chlorpyrifos co-treated with Thiophanate co-treated with thiacloprid co-treated with Ziram] (PMID 29950287)
- [Ziram co-treated with Thiophanate co-treated with Captan co-treated with Chlorpyrifos co-treated with 2-chloro-N-(4-chlorobiphenyl-2-yl)nicotinamide co-treated with thiacloprid] results in increased expression of PDGFRB protein (PMID 32736067)
- [Dietary Fats co-treated with 2-chloro-N-(4-chlorobiphenyl-2-yl)nicotinamide co-treated with Captan co-treated with Chlorpyrifos co-treated with thiacloprid co-treated with Thiophanate co-treated with Ziram] results in increased expression of SERPINE1 mRNA (PMID 32745781)
- [Dietary Fats co-treated with 2-chloro-N-(4-chlorobiphenyl-2-yl)nicotinamide co-treated with Captan co-treated with Chlorpyrifos co-treated with thiacloprid co-treated with Thiophanate co-treated with Ziram] results in increased expression of SLC16A2 mRNA (PMID 32745781)
- [Dietary Fats co-treated with 2-chloro-N-(4-chlorobiphenyl-2-yl)nicotinamide co-treated with Captan co-treated with Chlorpyrifos co-treated with thiacloprid co-treated with Thiophanate co-treated with Ziram] results in increased expression of SULT1B1 mRNA (PMID 32745781)
- [2-chloro-N-(4-chlorobiphenyl-2-yl)nicotinamide co-treated with Captan co-treated with Chlorpyrifos co-treated with thiacloprid co-treated with Thiophanate co-treated with Ziram] results in increased expression of THRSP mRNA (PMID 32745781)
- [Dietary Fats co-treated with 2-chloro-N-(4-chlorobiphenyl-2-yl)nicotinamide co-treated with Captan co-treated with Chlorpyrifos co-treated with thiacloprid co-treated with Thiophanate co-treated with Ziram] results in decreased expression of THRSP mRNA (PMID 32745781)
- Dietary Fats inhibits the reaction [[2-chloro-N-(4-chlorobiphenyl-2-yl)nicotinamide co-treated with Captan co-treated with Chlorpyrifos co-treated with thiacloprid co-treated with Thiophanate co-treated with Ziram] results in increased expression of THRSP mRNA] (PMID 32745781)
- [Dietary Fats co-treated with 2-chloro-N-(4-chlorobiphenyl-2-yl)nicotinamide co-treated with Captan co-treated with Chlorpyrifos co-treated with thiacloprid co-treated with Thiophanate co-treated with Ziram] results in increased expression of UGT2B5 mRNA (PMID 32745781)

Effects on cell and tissue processes:
- [2-chloro-N-(4-chlorobiphenyl-2-yl)nicotinamide co-treated with Captan co-treated with Chlorpyrifos co-treated with thiacloprid co-treated with Thiophanate co-treated with Ziram] affects acetate metabolic process, in Feces (PMID 32745781)
- [[2-chloro-N-(4-chlorobiphenyl-2-yl)nicotinamide co-treated with Captan co-treated with Chlorpyrifos co-treated with thiacloprid co-treated with Thiophanate co-treated with Ziram] affects acetate metabolic process] which results in increased abundance of Acetates, in Feces (PMID 32745781)
- thiacloprid affects adult locomotory behavior (PMID 11708903)
- thiacloprid analog affects adult locomotory behavior (PMID 11708903)
- thiacloprid results in decreased blastocyst development, in Cleavage Stage, Ovum (PMID 29061322)
- thiacloprid results in increased cell death, in Blastocyst (PMID 29061322)
- [Ziram co-treated with Thiophanate co-treated with Captan co-treated with Chlorpyrifos co-treated with 2-chloro-N-(4-chlorobiphenyl-2-yl)nicotinamide co-treated with thiacloprid] results in increased cell population proliferation, in Hippocampus, Astrocytes (PMID 32736067)
- [2-chloro-N-(4-chlorobiphenyl-2-yl)nicotinamide co-treated with Captan co-treated with Chlorpyrifos co-treated with thiacloprid co-treated with Thiophanate co-treated with Ziram] affects cholesterol metabolic process, in Plasma (PMID 32745781)
- [[2-chloro-N-(4-chlorobiphenyl-2-yl)nicotinamide co-treated with Captan co-treated with Chlorpyrifos co-treated with thiacloprid co-treated with Thiophanate co-treated with Ziram] affects cholesterol metabolic process] which results in increased abundance of Cholesterol, in Plasma (PMID 32745781)
- [Dietary Fats co-treated with 2-chloro-N-(4-chlorobiphenyl-2-yl)nicotinamide co-treated with Captan co-treated with Chlorpyrifos co-treated with thiacloprid co-treated with Thiophanate co-treated with Ziram] affects cholesterol metabolic process, in Plasma (PMID 32745781)
- [[Dietary Fats co-treated with 2-chloro-N-(4-chlorobiphenyl-2-yl)nicotinamide co-treated with Captan co-treated with Chlorpyrifos co-treated with thiacloprid co-treated with Thiophanate co-treated with Ziram] affects cholesterol metabolic process] which results in increased abundance of Cholesterol, in Plasma (PMID 32745781)
- [[Dietary Fats co-treated with 2-chloro-N-(4-chlorobiphenyl-2-yl)nicotinamide co-treated with Captan co-treated with Chlorpyrifos co-treated with thiacloprid co-treated with Thiophanate co-treated with Ziram] affects cholesterol metabolic process] which results in increased abundance of Cholesterol, LDL, in Plasma (PMID 32745781)
- thiacloprid results in decreased embryonic cleavage, in Cleavage Stage, Ovum (PMID 29061322)
- [2-chloro-N-(4-chlorobiphenyl-2-yl)nicotinamide co-treated with Captan co-treated with Chlorpyrifos co-treated with thiacloprid co-treated with Thiophanate co-treated with Ziram] affects fatty acid metabolic process, in Feces (PMID 32745781)
- [[2-chloro-N-(4-chlorobiphenyl-2-yl)nicotinamide co-treated with Captan co-treated with Chlorpyrifos co-treated with thiacloprid co-treated with Thiophanate co-treated with Ziram] affects fatty acid metabolic process] which affects the abundance of Fatty Acids, in Feces (PMID 32745781)
- [2-chloro-N-(4-chlorobiphenyl-2-yl)nicotinamide co-treated with Captan co-treated with Chlorpyrifos co-treated with thiacloprid co-treated with Thiophanate co-treated with Ziram] affects glucose metabolic process, in Feces (PMID 32745781)
- [[2-chloro-N-(4-chlorobiphenyl-2-yl)nicotinamide co-treated with Captan co-treated with Chlorpyrifos co-treated with thiacloprid co-treated with Thiophanate co-treated with Ziram] affects glucose metabolic process] which results in increased abundance of Glucose, in Feces (PMID 32745781)
- thiacloprid affects locomotion involved in locomotory behavior (PMID 11708903)
- thiacloprid analog affects locomotion involved in locomotory behavior (PMID 11708903)
- [Ziram co-treated with Thiophanate co-treated with Captan co-treated with Chlorpyrifos co-treated with 2-chloro-N-(4-chlorobiphenyl-2-yl)nicotinamide co-treated with thiacloprid] results in decreased locomotion involved in locomotory behavior (PMID 32736067)
- thiacloprid results in increased negative regulation of follicle-stimulating hormone secretion, in Blood, Serum (PMID 37468076)
- thiacloprid results in increased negative regulation of testosterone secretion, in Blood, Serum (PMID 37468076)
- [Ziram co-treated with Thiophanate co-treated with Captan co-treated with Chlorpyrifos co-treated with 2-chloro-N-(4-chlorobiphenyl-2-yl)nicotinamide co-treated with thiacloprid] affects social behavior (PMID 32736067)
- thiacloprid results in decreased spermatogenesis, in Testis (PMID 37468076)
- [2-chloro-N-(4-chlorobiphenyl-2-yl)nicotinamide co-treated with Captan co-treated with Chlorpyrifos co-treated with thiacloprid co-treated with Thiophanate co-treated with Ziram] affects succinate metabolic process, in Feces (PMID 32745781)
- [[2-chloro-N-(4-chlorobiphenyl-2-yl)nicotinamide co-treated with Captan co-treated with Chlorpyrifos co-treated with thiacloprid co-treated with Thiophanate co-treated with Ziram] affects succinate metabolic process] which results in decreased abundance of Succinic Acid, in Feces (PMID 32745781)
- [2-chloro-N-(4-chlorobiphenyl-2-yl)nicotinamide co-treated with Captan co-treated with Chlorpyrifos co-treated with thiacloprid co-treated with Thiophanate co-treated with Ziram] affects urea metabolic process, in Urine (PMID 32745781)
- [[2-chloro-N-(4-chlorobiphenyl-2-yl)nicotinamide co-treated with Captan co-treated with Chlorpyrifos co-treated with thiacloprid co-treated with Thiophanate co-treated with Ziram] affects urea metabolic process] which affects the abundance of Urea, in Urine (PMID 32745781)
- [Dietary Fats co-treated with 2-chloro-N-(4-chlorobiphenyl-2-yl)nicotinamide co-treated with Captan co-treated with Chlorpyrifos co-treated with thiacloprid co-treated with Thiophanate co-treated with Ziram] results in increased white fat cell differentiation, in Epididymis (PMID 32745781)
- [Dietary Fats co-treated with 2-chloro-N-(4-chlorobiphenyl-2-yl)nicotinamide co-treated with Captan co-treated with Chlorpyrifos co-treated with thiacloprid co-treated with Thiophanate co-treated with Ziram] results in increased white fat cell differentiation, in Subcutaneous Fat (PMID 32745781)
